Increase, DNA methyltransferase inhibition leads to Epithelial Mesenchymal Transition
Key event relationship 3305, AOP-Wiki
Upstream event: Increase, DNA methyltransferase inhibition
Downstream event: Epithelial Mesenchymal Transition

Part of:
- Succinate dehydrogenase inactivation leads to cancer by promoting EMT (AOP 474)